Pathway figure: A model to describe the responses of the PINK1:Parkin pathway to mitochondrial stresses of differing magnitude and duration
Paper: Temporal integration of mitochondrial stress signals by the PINK1:Parkin pathway. J. Logan Bowling, et al. BMC Mol Cell Biol. 2019;20:33. PMC6694515, F10
Possible Homo sapiens genes, matched automatically to the figure's text: PRKN, FASTK, PINK1

Caption: A model to describe the responses of the PINK1:Parkin pathway to mitochondrial stresses of differing magnitude and duration. a Model representing the changes in PINK1, Parkin, and phospho-ubiquitin chain levels at the mitochondria with changing ΔΨm. (1) In polarized, actively respiring mitochondria, PINK1 is rapidly imported, proteolytically cleaved, and degraded. (2) Phospho-ubiquitin chains are removed by mitochondria-associated USPs (and possibly phosphatases) in depolarized and repolarized mitochondria but the kinetics of this process are slow. (3) In partially depolarized mitochondria, small fluctuations in ΔΨm may generate short pulses of PINK1 activity. If these occur sufficiently frequently, ppUb chain density at the OMM may either be maintained or build due to their slow removal by USPs. b Diagrammatic representation of PINK1:Parkin pathway feedback loops. Parkin activation FFL – PINK1 activates Parkin directly through phosphorylation of the Parkin Ubl at Ser65 and indirectly by phosphorylating ubiquitin proteins at Ser65, which relieve autoinhibition of Parkin protein, constituting a coherent FFL. Phospho-polyubiquitin FFL - PINK1 activates Parkin directly through phosphorylation of the Parkin Ubl at Ser65, enabling Parkin to poly-ubiquitinate proteins on the OMM and these chains are phosphorylated by PINK1, forming a second coherent FFL. Parkin recruitment positive feedback loop – The ppUb chains produced by PINK1 and Parkin activity at the OMM serve as docking sites for the recruitment and activation of more Parkin. c Graphs to represent predicted changes in OMM-associated PINK1 (blue) and Parkin (green) levels in response to the indicated changes in ΔΨm (red)
